Phorate
Rattus norvegicus, Comparative Toxicogenomics Database, MeSH D010702

Phorate results in increased expression of protein:
- Casp3, Casp9, Tp53 (PMID 22197610)
- Gpt (PMID 23280859)

Phorate results in increased expression of mRNA:
- Casp3, Casp9, Tp53 (PMID 22197610)

Phorate results in decreased expression of protein:
- Alb, Bche (PMID 23280859)

Phorate metabolite results in decreased activity of protein:
- Ache (PMID 33720374)

Phorate results in decreased activity of protein:
- Cat (PMID 22034174)

Interactions in context:
- [Phorate co-treated with acephate co-treated with Dichlorvos co-treated with Dimethoate] results in decreased activity of CAT protein (PMID 22034174)

Effects on cell and tissue processes:
- Phorate affects bile acid catabolic process, in Urine (PMID 23280859)
- Phorate affects creatinine metabolic process, in Urine (PMID 23280859)
- Phorate affects kynurenic acid metabolic process, in Urine (PMID 23280859)
- Phorate affects urate biosynthetic process, in Urine (PMID 23280859)
